RHEA:77559: a 1-acyl-sn-glycerol + an acyl-CoA = a 1,3-diacyl-sn-glycerol + CoA

Left side:
- a 1-acyl-sn-glycerol [1-acyl-sn-glycerol]: CHEBI:64683; formula C4H7O4R, charge 0; SMILES *C(=O)OC[C@@H](O)CO
- an acyl-CoA [acyl-CoA(4−)]: CHEBI:58342; formula C22H31N7O17P3SR, charge -4; SMILES [1*]C(=O)SCCNC(=O)CCNC(=O)[C@H](O)C(C)(C)COP(=O)([O-])OP(=O)([O-])OC[C@H]1O[C@@H](n2cnc3c(N)ncnc32)[C@H](O)[C@@H]1OP(=O)([O-])[O-]
Right side:
- a 1,3-diacyl-sn-glycerol [1,3-diacyl-sn-glycerol]: CHEBI:77272; formula C5H6O5R2, charge 0; SMILES [1*]C(=O)OC[C@@H](O)COC([2*])=O
- CoA [coenzyme A(4−)]: CHEBI:57287; formula C21H32N7O16P3S, charge -4; SMILES CC(C)(COP(=O)([O-])OP(=O)([O-])OC[C@H]1O[C@@H](n2cnc3c(N)ncnc32)[C@H](O)[C@@H]1OP(=O)([O-])[O-])[C@@H](O)C(=O)NCCC(=O)NCCS
Reaction SMILES (left to right): *C(=O)OC[C@@H](O)CO.[1*]C(=O)SCCNC(=O)CCNC(=O)[C@H](O)C(C)(C)COP(=O)([O-])OP(=O)([O-])OC[C@H]1O[C@@H](N2C=NC3=C2N=CN=C3N)[C@H](O)[C@@H]1OP(=O)([O-])[O-]>>[1*]C(=O)OC[C@@H](O)COC([2*])=O.CC(C)(COP(=O)([O-])OP(=O)([O-])OC[C@H]1O[C@@H](N2C=NC3=C2N=CN=C3N)[C@H](O)[C@@H]1OP(=O)([O-])[O-])[C@@H](O)C(=O)NCCC(=O)NCCS
Status: approved, chemically balanced.
General form of 1 reaction(s):
- 1-(9Z-octadecenoyl)-sn-glycerol + (9Z)-octadecenoyl-CoA = 1,3-di-(9Z-octadecenoyl)-glycerol + CoA (RHEA:77267)

Enzymes curated in Swiss-Prot (5 proteins, 5 organisms):
- Mus musculus (Mouse): Mogat1, 2-acylglycerol O-acyltransferase 1 (Q91ZV4; physiological direction left-to-right; experimental; PMID:12077311)
- Bos taurus (Bovine): MOGAT1, 2-acylglycerol O-acyltransferase 1 (Q70VZ7; physiological direction left-to-right; by similarity)
- Homo sapiens (Human): MOGAT1, 2-acylglycerol O-acyltransferase 1 (Q96PD6; physiological direction left-to-right; by similarity)
- Xenopus laevis (African clawed frog): mogat1, 2-acylglycerol O-acyltransferase 1 (Q3KPP4; physiological direction left-to-right; by similarity)
- Xenopus tropicalis (Western clawed frog) (Silurana tropicalis): mogat1, 2-acylglycerol O-acyltransferase 1 (Q28C88; physiological direction left-to-right; by similarity)

Literature: PMID:12077311
